Epigenetic modifications in the livers of male young adult IUGR-N mice
Changes in circulating miRNA19a-3p precede insulin resistance programmed by intra-uterine growth retardation in mice. Sarah Saget, et al. Mol Metab. 2020 Dec;42:101083. PMC7559280, Figure 3

Epigenetic modifications in the livers of male young adult IUGR-N mice. (A) The four statistical analysis approaches indicated overlapping significant differential H3K4me3 peaks (adjusted p value < 0.05) between the 3-month-old male IUGR-N and control mice (n = 5–6 per group) as revealed by ChIP sequencing. Statistically significant differential peaks common to Trended_edgeR and DESeq2 (5490 peaks) were conserved for further analysis. (B) The heatmap of differential H3K4me3 peaks showed that the male controls (blue group) and IUGR-N (pink group) mice were segregated. (C) Protein interactions with high confidence illustrated with the STRING database for the subset of genes displaying differential enrichment (>1.5-fold) between the IUGR-N and control groups. Each node corresponds to one protein, and relevant connections are illustrated with connecting lines. The red core indicates proteins related to pathways in cancer, the blue core denotes insulin signaling pathway proteins, the yellow core represents axon guidance proteins, and the green core demonstrates Fc epsilon RI-mediated signaling pathway proteins according to the KEGG pathway analysis with the STRING database. The green circles indicate greater enrichment in the H3K4me3 mark in the IUGR-N group and the red circles indicate higher enrichment in the control group.

Possible Homo sapiens genes, matched automatically to the figure's text: F9, LATS2, PCK1, WTIP, FURIN, TRIM28, GRIN2D, ALDOB, NFIL3, CNIH3, UNC5A, FOXJ3, CLOCK, TDRD5, NEO1, ZBTB18, EVL, GNAZ, EIF4E, ALB, ENAH, GABBR2, VEGFB, GNB4, UGT2A3, KHSRP, GNG7, RDX, WNT5B, TRIM33, AKT1, FZD3, UGT3A1, ZNRF3, LRP5, SMAD2, E2F1, PIK3CB, GAB2, TDP1, CSNK2A2, TWIST1, IGF2R, MAP2K4, RYBP, DOCK7, FRS2, ACVR1B, RAC1, RB1, TNK2, TCF3, AEBP2, BCR, GIT1, NCKAP1, PLXNA4, DNMT3A, ARID1A, RHOG, LNX1, SIAH2, RAB15, ARHGEF28, UBE2E3, TDG, RAB6B, SEMA6B, UBE2J1, HECW2, PM20D2
